Reaction: NAD+ + H2O + D-Lactaldehyde <-> NADH + H+ + D-Lactate (SABIO-RK)
Pathways: Metabolic pathways; Pyruvate metabolism
KEGG Reaction: R01735
MetaNetX Reaction: MNXR101019
MetaCyc Reaction: LACTALDEHYDE-OXI-RXN

Capra hircus: aldehyde dehydrogenase (NAD+) (EC 1.2.1.3). Source: Oxidation of lactaldehyde by cytosolic aldehyde dehydrogenase and inhibition of cytosolic and mitochondrial aldehyde dehydrogenase by metabolites (PMID 6487654).
  - NAD+ + H2O + D-Lactaldehyde => NADH + D-Lactate + H+; tissue liver; pH 9; Km(D-Lactaldehyde) 3e-05 M
  - NAD+ + H2O + D-Lactaldehyde => H+ + D-Lactate + NADH; tissue liver; inhibited by Methylglyoxal; rate law Competitive inhibition; pH 9; concentration(NAD+) 0.0005 M, Ki(Methylglyoxal) 7e-06 M, concentration(Methylglyoxal) 2.5e-05 to 5e-05 M
  - D-Lactaldehyde + NAD+ + H2O => D-Lactate + NADH + H+; tissue liver; inhibited by Glyceraldehyde 3-phosphate; rate law Competitive inhibition; pH 9; concentration(NAD+) 0.0005 M, Ki(Glyceraldehyde 3-phosphate) 9e-05 M, concentration(Glyceraldehyde 3-phosphate) 0.00015 to 0.00075 M